Organism: Homo sapiens
Source: Ramilowski location, location

Members (3):
1. CASQ1, CASQ2, HRC

Category: sarcoplasmic reticulum lumen